Pathway figure: Repeated Cis-Regulatory Tuning of a Metabolic Bottleneck Gene during Evolution
Paper: Repeated Cis-Regulatory Tuning of a Metabolic Bottleneck Gene during Evolution. Meihua Christina Kuang, et al. Mol Biol Evol. 2018 Aug;35(8):1968-1981. PMC6063270, F1
Possible Homo sapiens genes, matched automatically to the figure's text: PGM1, PGM2, GAL

Caption: Diagram of the GAL network in the budding yeast model S. cerevisiae and the role of Gal4-binding sites in explaining quantitative variation in growth on galactose. In the absence of galactose, the transcription factor Gal4 is inhibited by the corepressor Gal80, which prevents the expression of the GALactose utilization genes. When galactose is present, Gal80 is sequestered by the co-inducer Gal3, allowing Gal4 to induce GAL gene expression. Other GAL genes encode the transporter Gal2 and three enzymes in the Leloir pathway that catabolize galactose. Glucose-1-phosphate, the end product of the Leloir pathway, is converted by the phosphoglucomutases Pgm1/2 into glucose-6-phosphate, which then enters glycolysis. For each protein, except for Gal2 (where paralogous hexose transporters complicated analyses), the correlation (R2) between the number of predicted Gal4-binding sites upstream of the gene encoding it and growth on galactose across diverse yeast species (see fig. 2) is color-coded according to the key.
